Docosahexaenoic Acids
Paracyclopina nana, Comparative Toxicogenomics Database, MeSH D004281

Effects on cell and tissue processes:
- [2,2',4,4'-tetrabromodiphenyl ether affects unsaturated fatty acid biosynthetic process] which affects the abundance of Docosahexaenoic Acids, in Body Regions (PMID 27825063)
